Pathway figure: Regulatory mechanisms for the Hippo pathway
Paper: The Hippo pathway: regulators and regulations. Fa-Xing Yu, et al. Genes Dev. 2013 Feb 15;27(4):355-371. PMC3589553, F3
Automatic matches of the figure's words to Homo sapiens gene names (unchecked): PALS1, PATJ, AMOT, PTPN14, APP, MST1, AJUBA, LATS1, SCRIB, IGL, RHO

Caption: Regulatory mechanisms for the Hippo pathway. Regulation of the Hippo pathway by apical–basal polarity (A), PCP (B), mechanical cues and GPCR signaling (C), and actin cytoskeleton (D). Arrowed or blunted ends indicate activation or inhibition, respectively. Dashed lines indicate indirect or unknown mechanisms. Red lines in D represent actin filaments.
